An enzyme

## Reaction
  sedoheptulose 1,7-bisphosphate + H2O = sedoheptulose 7-phosphate + phosphate

## Reactions in KEGG
  Sedoheptulose 1,7-bisphosphate + H2O <=> Sedoheptulose 7-phosphate + Orthophosphate (R01845)

## Substrates
  sedoheptulose 1,7-bisphosphate; H2O

## Products
  sedoheptulose 7-phosphate; phosphate

## Pathways
  Carbon fixation in photosynthetic organisms (map00710)
  Metabolic pathways (map01100)
  Microbial metabolism in diverse environments (map01120)

The enzyme described above: sedoheptulose-bisphosphatase
EC 3.1.3.37
Class: Hydrolases > Acting on ester bonds > Phosphoric-monoester hydrolases
Systematic name: sedoheptulose-1,7-bisphosphate 1-phosphohydrolase
Also called: SBPase; sedoheptulose 1,7-diphospate phosphatase; sedoheptulose 1,7-diphosphatase; sedoheptulose diphosphatase; sedoheptulose bisphosphatase; sedoheptulose 1,7-bisphosphatase

## Orthologs
  fructose-1,6-bisphosphatase II / sedoheptulose-1,7-bisphosphatase (glpX-SEBP, K11532)
  sedoheptulose-bisphosphatase (SHB17, K22315): budding yeast SHB17
  fructose-1,6-bisphosphatase I / sedoheptulose-1,7-bisphosphatase (fbp-SEBP, K01086)
  sedoheptulose-bisphosphatase (K01100): Arabidopsis SBPASE

## History
  EC 3.1.3.37 created 1976

## References
  Racker E. Sedoheptulose-1,7-diphosphatase from yeast. Methods Enzymol 5:270-272 (1962)
  Traniello S et al. Fructose 1,6-diphosphatase and sedoheptulose 1,7-diphosphatase from Candida utilis: purification and properties. Arch Biochem Biophys 146:603-10 (1971) PMID:4329855
